# KCNQ3
Type: protein
Organism: Homo sapiens
Identifier: O43525
Protein name: Potassium voltage-gated channel subfamily KQT member 3

Curated causal relations that act on it:
- KCNQ2 (Potassium voltage-gated channel subfamily KQT member 2) up-regulates the activity of KCNQ3 by binding.
  Evidence (PMID 9836639; Rattus norvegicus, neuron): The M-current regulates the subthreshold electrical excitability of many neurons, determining their firing properties and responsiveness to synaptic input. To date, however, the genes that encode subunits of this important channel have not been identified. The biophysical properties, sensitivity to pharmacological blockade, and expression pattern of the KCNQ2 and KCNQ3 potassium channels were determined. It is concluded that both these subunits contribute to the native M-current.
- ezogabine (chemical) up-regulates KCNQ3 by chemical activation.
  Evidence (Other; Homo sapiens; Selleck;anticonvulsant for KCNQ2/3 currents)